Relations of Saccharomyces cerevisiae 2-monolysocardiolipin in KEGG, through Pathway Commons
The pairs below are inferred automatically from reactions and complexes. Any citations are for those, not for the pair itself.

2-monolysocardiolipin is produced from cardiolipin [PMID 14551214, 17082194, 19416660].
2-monolysocardiolipin is used to produce cardiolipin [PMID 14551214, 15152008, 17082194, 19075029, 19416660]; coenzyme A [PMID 15152008, 19075029].
2-monolysocardiolipin reacts with acyl-CoA [PMID 15152008, 19075029].